Kinetic measurements of one enzymatic reaction
Bacillus thermodenitrificans: pyruvate carboxylase (EC 6.4.1.1).
  forward direction; rate law Michaelis-Menten; recombinant; pH 8, 30 °C; concentration(Pyruvate) 0 to 0.05 M, Km(Pyruvate) 0.0003 ± 3e-05 M, concentration(unknown compound) 0.004 to 0.1 mg/ml, concentration(Hydrogencarbonate) 0.1 M, Vmax 0.0001647 ± 4.833e-06 mol s^-1 g^-1, concentration(ATP) 0.002 M
  reverse direction; rate law Substrate inhibition; recombinant; pH 8, 30 °C; Km(Oxaloacetate) 1.9e-05 ± 6e-06 M, Ki(Oxaloacetate) 0.00032 ± 9e-05 M, Vmax 7.717e-07 ± 9.667e-08 mol s^-1 g^-1, concentration(Oxamate) 0.001 M, concentration(unknown compound) 0.2 to 0.3 mg/ml, concentration(Oxaloacetate) 0 to 0.001 M
  reverse direction; rate law Substrate inhibition; recombinant; pH 8, 30 °C; concentration(unknown compound) 0.2 to 0.3 mg/ml, concentration(Oxaloacetate) 0.0001 M, Ki(Oxamate) 0.0054 ± 0.0021 M, Vmax 7.35e-07 ± 1.15e-07 mol s^-1 g^-1, concentration(Oxamate) 0 to 0.005 M, Km(Oxamate) 0.00057 ± 0.00016 M
Bacillus thermodenitrificans: pyruvate carboxylase (EC 6.4.1.1), pycA (Q05FZ3). Source: Protein engineering of pyruvate carboxylase: investigation on the function of acetyl-CoA and the quaternary structure (PMID 15030490).
  forward direction; rate law Michaelis-Menten; recombinant; pH 8, 30 °C; Km(Pyruvate) 0.00031 ± 3e-05 M, concentration(Hydrogencarbonate) 0.1 M, Vmax 20.33 ± 0.8334 katal mol^-1, concentration(Pyruvate) 0 to 0.005 M, concentration(ATP) 0.002 M
  forward direction; rate law Michaelis-Menten; recombinant; pH 8, 30 °C; concentration(ATP) 0.002 M, concentration(Hydrogencarbonate) 0.0005 to 0.1 M, Km(Hydrogencarbonate) 0.0299 M, concentration(Pyruvate) 0.005 M, Vmax 20.33 ± 0.8334 katal mol^-1
  forward direction; rate law Michaelis-Menten; recombinant; pH 8, 30 °C; Km(ATP) 0.00046 ± 6e-05 M, concentration(ATP) 0 to 0.001 M, concentration(Hydrogencarbonate) 0.1 M, Vmax 20.33 ± 0.8334 katal mol^-1, concentration(Pyruvate) 0.005 M
  forward direction; rate law Substrate inhibition; recombinant; pH 8, 30 °C; concentration(Hydrogencarbonate) 0.1 M, concentration(Pyruvate) 0.005 M, concentration(ATP) 0 to 0.005 M, Km(ATP) 0.00087 ± 0.00011 M
Homo sapiens: pyruvate carboxylase (EC 6.4.1.1).
  forward direction; recombinant; pH 7.8, 37 °C; Km(Hydrogencarbonate) 0.00175 M, concentration(Pyruvate) 0.005 M, concentration(Hydrogencarbonate) 0.1 M, Km(Pyruvate) 0.00023 M, Km(ATP) 0.00025 M, concentration(ATP) 0.002 M
  forward direction; rate law Allosteric activation; recombinant; pH 7.8, 37 °C; concentration(Acetyl-CoA) 0 to 0.0001 M, concentration(Pyruvate) 0.005 M, concentration(ATP) 0.002 M, concentration(Hydrogencarbonate) 0.1 M, Hill coefficient(Acetyl-CoA) 2.5, S_half(Acetyl-CoA) 1.3e-05 M
Homo sapiens: pyruvate carboxylase (EC 6.4.1.1), PC (P11498). Source: Expression and characterization of a human pyruvate carboxylase variant by retroviral gene transfer (PMID 12437512).
  forward direction; tissue skin fibroblast; rate law Michaelis-Menten; pH 7.4, 30 °C; concentration(Hydrogencarbonate) 0.03 M, Km(Pyruvate) 0.00011 ± 2e-05 M, Vmax 1.95e-08 ± 1.667e-09 mol s^-1 g^-1, concentration(Pyruvate) 0 to 0.0003 M, concentration(ATP) 0.0025 M, concentration(unknown compound) 120 mg/ml
  forward direction; tissue skin fibroblast
  forward direction; tissue skin fibroblast; rate law Michaelis-Menten; recombinant; pH 7.4, 30 °C; concentration(Pyruvate) 0 to 0.0003 M, concentration(unknown compound) 120 mg/ml, concentration(Hydrogencarbonate) 0.03 M, Km(Pyruvate) 0.00012 ± 2e-05 M, concentration(ATP) 0.0025 M, Vmax 1.413e-07 ± 8.667e-09 mol s^-1 g^-1
Mustela vison: pyruvate carboxylase (EC 6.4.1.1). Source: Activities of carbohydrate and amino acid metabolizing enzymes from liver of mink (Mustela vison) and preliminary observations on steady state kinetics of the enzymes (PMID 7584847).
  forward direction; tissue liver; cofactor Mg2+; rate law Michaelis-Menten; pH 8, 37 °C; concentration(ATP) 0 to 0.001 M, concentration(Mg2+) 0.005 M, Km(ATP) 6e-05 ± 2.1e-05 M, concentration(Hydrogencarbonate) 0.015 M, concentration(Pyruvate) 0.005 M
  forward direction; tissue liver; cofactor Mg2+; rate law Michaelis-Menten; pH 8, 37 °C; Km(Pyruvate) 0.000216 ± 2.9e-05 M, concentration(Pyruvate) 0 to 0.005 M, concentration(ATP) 0.001 M, concentration(Mg2+) 0.005 M, concentration(Hydrogencarbonate) 0.015 M
  forward direction; tissue liver; cofactor Mg2+; rate law Michaelis-Menten; pH 8, 37 °C; concentration(Hydrogencarbonate) 0 to 0.015 M, concentration(ATP) 0.001 M, Km(Hydrogencarbonate) 1.7e-05 ± 9e-06 M, concentration(Mg2+) 0.005 M, concentration(Pyruvate) 0.005 M
  forward direction; tissue liver; cofactor Mg2+
Saccharomyces cerevisiae: pyruvate carboxylase (EC 6.4.1.1), PYC1 (P11154). Source: Kinetic characterization of yeast pyruvate carboxylase isozyme Pyc1 and the Pyc1 mutant, C249A (PMID 14744153).
  forward direction; activated by K+; recombinant; pH 7.8, 30 °C; concentration(Hydrogencarbonate) 0.02 M, concentration(K+) 0 to 0.0051 M, kcat 29.9 s^-1, concentration(ATP) 0.0025 M, Kd(K+) 0.0038 ± 0.00062 M, Km(Pyruvate) 0.0005 ± 6e-05 M, concentration(Pyruvate) 0.01 M, Km(Hydrogencarbonate) 0.00136 ± 0.00012 M, Km(ATP) 7e-05 ± 1e-05 M, kcat 4.4 s^-1
  forward direction; activated by Acetyl-CoA; recombinant; pH 7.8, 30 °C; concentration(Pyruvate) 0.01 M, Km(Pyruvate) 0.0005 ± 6e-05 M, concentration(Acetyl-CoA) 0 to 0.00025 M, concentration(Hydrogencarbonate) 0.02 M, Km(Hydrogencarbonate) 0.00136 ± 0.00012 M, kcat 59.5 s^-1, Km(ATP) 7e-05 ± 1e-05 M, concentration(ATP) 0.0025 M, Kd(Acetyl-CoA) 6e-05 ± 1e-05 M, kcat 4.4 s^-1
  forward direction; activated by Acetyl-CoA
  forward direction; activated by K+
  forward direction; activated by K+, Acetyl-CoA; rate law Michaelis-Menten; recombinant; pH 7.8, 30 °C; Km(Hydrogencarbonate) 0.00136 ± 0.00012 M, concentration(ATP) 0.0025 M, concentration(Pyruvate) 0.01 M, concentration(K+) 0.0051 M, kcat 59.5 s^-1, concentration(Acetyl-CoA) 0.00025 M, concentration(Hydrogencarbonate) 0 to 0.02 M
  forward direction; activated by K+, Acetyl-CoA; rate law Michaelis-Menten; recombinant; pH 7.8, 30 °C; concentration(K+) 0.0051 M, kcat 59.5 s^-1, concentration(Pyruvate) 0.01 M, concentration(ATP) 0 to 0.0025 M, Km(ATP) 7e-05 ± 1e-05 M, concentration(Acetyl-CoA) 0.00025 M, concentration(Hydrogencarbonate) 0.02 M
  forward direction; activated by Acetyl-CoA, K+; rate law Michaelis-Menten; recombinant; pH 7.8, 30 °C; Km(Pyruvate) 0.0005 ± 6e-05 M, concentration(Pyruvate) 0 to 0.01 M, concentration(K+) 0.0051 M, kcat 59.5 s^-1, concentration(ATP) 0.0025 M, concentration(Acetyl-CoA) 0.00025 M, concentration(Hydrogencarbonate) 0.02 M
  forward direction; activated by K+, Acetyl-CoA
  forward direction; activated by Acetyl-CoA, K+

Reaction: Pyruvate + ATP + Hydrogencarbonate <-> ADP + Phosphate + Oxaloacetate (SABIO-RK)